Reaction: Maleate <-> Fumarate (SABIO-RK)

Alcaligenes faecalis: maleate isomerase (EC 5.2.1.1), maiA (O24766). Source: Gene cloning and characterization of maleate cis-trans isomerase from Alcaligenes faecalis (PMID 9345272).
  - Maleate => Fumarate; rate law Michaelis-Menten; pH 8, 30 °C; kcat 36.67 s^-1, Km(Maleate) 4e-05 M, concentration(Maleate) 0 to 0.001 M